Causal activity model. Organism: Saccharomyces cerevisiae S288C.

1. L-isoleucine:2-oxoglutarate transaminase activity, enabled by BAT1 [GO_REF:0000123]
   2-oxoglutaric acid + L-isoleucine zwitterion => L-glutamic acid + (S)-3-methyl-2-oxovalerate [GO_REF:0000123]
   occurs in: cytosol [GO_REF:0000123]
   part of: L-isoleucine catabolic process [GO_REF:0000123]
   provides input for step 7 (ARO10 branched-chain-2-oxoacid decarboxylase activity) [GO_REF:0000123]; step 6 (PDC1 branched-chain-2-oxoacid decarboxylase activity) [GO_REF:0000123]; step 5 (PDC5 branched-chain-2-oxoacid decarboxylase activity) [GO_REF:0000123]; step 4 (PDC6 branched-chain-2-oxoacid decarboxylase activity) [GO_REF:0000123]; step 3 (THI3 branched-chain-2-oxoacid decarboxylase activity) [GO_REF:0000123]

2. L-isoleucine:2-oxoglutarate transaminase activity, enabled by BAT2 [GO_REF:0000123]
   L-isoleucine zwitterion + 2-oxoglutaric acid => (S)-3-methyl-2-oxovalerate + L-glutamic acid [GO_REF:0000123]
   occurs in: cytosol [GO_REF:0000123]
   part of: L-isoleucine catabolic process [GO_REF:0000123]
   provides input for step 7 (ARO10 branched-chain-2-oxoacid decarboxylase activity) [GO_REF:0000123]; step 6 (PDC1 branched-chain-2-oxoacid decarboxylase activity) [GO_REF:0000123]; step 5 (PDC5 branched-chain-2-oxoacid decarboxylase activity) [GO_REF:0000123]; step 4 (PDC6 branched-chain-2-oxoacid decarboxylase activity) [GO_REF:0000123]; step 3 (THI3 branched-chain-2-oxoacid decarboxylase activity) [GO_REF:0000123]

3. branched-chain-2-oxoacid decarboxylase activity, enabled by THI3 [GO_REF:0000123]
   (S)-3-methyl-2-oxovalerate + hydron => 2-methylbutanal + carbon dioxide [GO_REF:0000123]
   occurs in: cytosol [GO_REF:0000123]
   part of: L-isoleucine catabolic process [GO_REF:0000123]
   provides input for step 13 (ADH1 alcohol dehydrogenase (NAD+) activity) [GO_REF:0000123]; step 12 (ADH2 alcohol dehydrogenase (NAD+) activity) [GO_REF:0000123]; step 11 (ADH3 alcohol dehydrogenase (NAD+) activity) [GO_REF:0000123]; step 10 (ADH4 alcohol dehydrogenase (NAD+) activity) [GO_REF:0000123]; step 9 (ADH5 alcohol dehydrogenase (NAD+) activity) [GO_REF:0000123]; step 8 (SFA1 alcohol dehydrogenase (NAD+) activity) [GO_REF:0000123]

4. branched-chain-2-oxoacid decarboxylase activity, enabled by PDC6 [GO_REF:0000123]
   (S)-3-methyl-2-oxovalerate + hydron => 2-methylbutanal + carbon dioxide [GO_REF:0000123]
   occurs in: cytosol [GO_REF:0000123]
   part of: L-isoleucine catabolic process [GO_REF:0000123]
   provides input for step 13 (ADH1 alcohol dehydrogenase (NAD+) activity) [GO_REF:0000123]; step 12 (ADH2 alcohol dehydrogenase (NAD+) activity) [GO_REF:0000123]; step 11 (ADH3 alcohol dehydrogenase (NAD+) activity) [GO_REF:0000123]; step 10 (ADH4 alcohol dehydrogenase (NAD+) activity) [GO_REF:0000123]; step 9 (ADH5 alcohol dehydrogenase (NAD+) activity) [GO_REF:0000123]; step 8 (SFA1 alcohol dehydrogenase (NAD+) activity) [GO_REF:0000123]

5. branched-chain-2-oxoacid decarboxylase activity, enabled by PDC5 [GO_REF:0000123]
   (S)-3-methyl-2-oxovalerate + hydron => 2-methylbutanal + carbon dioxide [GO_REF:0000123]
   occurs in: cytosol [GO_REF:0000123]
   part of: L-isoleucine catabolic process [GO_REF:0000123]
   provides input for step 13 (ADH1 alcohol dehydrogenase (NAD+) activity) [GO_REF:0000123]; step 12 (ADH2 alcohol dehydrogenase (NAD+) activity) [GO_REF:0000123]; step 11 (ADH3 alcohol dehydrogenase (NAD+) activity) [GO_REF:0000123]; step 10 (ADH4 alcohol dehydrogenase (NAD+) activity) [GO_REF:0000123]; step 9 (ADH5 alcohol dehydrogenase (NAD+) activity) [GO_REF:0000123]; step 8 (SFA1 alcohol dehydrogenase (NAD+) activity) [GO_REF:0000123]

6. branched-chain-2-oxoacid decarboxylase activity, enabled by PDC1 [GO_REF:0000123]
   (S)-3-methyl-2-oxovalerate + hydron => 2-methylbutanal + carbon dioxide [GO_REF:0000123]
   occurs in: cytosol [GO_REF:0000123]
   part of: L-isoleucine catabolic process [GO_REF:0000123]
   provides input for step 13 (ADH1 alcohol dehydrogenase (NAD+) activity) [GO_REF:0000123]; step 12 (ADH2 alcohol dehydrogenase (NAD+) activity) [GO_REF:0000123]; step 11 (ADH3 alcohol dehydrogenase (NAD+) activity) [GO_REF:0000123]; step 10 (ADH4 alcohol dehydrogenase (NAD+) activity) [GO_REF:0000123]; step 9 (ADH5 alcohol dehydrogenase (NAD+) activity) [GO_REF:0000123]; step 8 (SFA1 alcohol dehydrogenase (NAD+) activity) [GO_REF:0000123]

7. branched-chain-2-oxoacid decarboxylase activity, enabled by ARO10 [GO_REF:0000123]
   hydron + (S)-3-methyl-2-oxovalerate => 2-methylbutanal + carbon dioxide [GO_REF:0000123]
   occurs in: cytosol [GO_REF:0000123]
   part of: L-isoleucine catabolic process [GO_REF:0000123]
   provides input for step 13 (ADH1 alcohol dehydrogenase (NAD+) activity) [GO_REF:0000123]; step 12 (ADH2 alcohol dehydrogenase (NAD+) activity) [GO_REF:0000123]; step 11 (ADH3 alcohol dehydrogenase (NAD+) activity) [GO_REF:0000123]; step 10 (ADH4 alcohol dehydrogenase (NAD+) activity) [GO_REF:0000123]; step 9 (ADH5 alcohol dehydrogenase (NAD+) activity) [GO_REF:0000123]; step 8 (SFA1 alcohol dehydrogenase (NAD+) activity) [GO_REF:0000123]

8. alcohol dehydrogenase (NAD+) activity, enabled by SFA1 [GO_REF:0000123]
   2-methylbutanal + NADH(2-) => NAD(1-) + 2-methylbutan-1-ol [GO_REF:0000123]
   occurs in: cytosol [GO_REF:0000123]
   part of: L-isoleucine catabolic process [GO_REF:0000123]

9. alcohol dehydrogenase (NAD+) activity, enabled by ADH5 [GO_REF:0000123]
   2-methylbutanal + NADH(2-) => NAD(1-) + 2-methylbutan-1-ol [GO_REF:0000123]
   occurs in: cytosol [GO_REF:0000123]
   part of: L-isoleucine catabolic process [GO_REF:0000123]

10. alcohol dehydrogenase (NAD+) activity, enabled by ADH4 [GO_REF:0000123]
   2-methylbutanal + NADH(2-) => NAD(1-) + 2-methylbutan-1-ol [GO_REF:0000123]
   occurs in: cytosol [GO_REF:0000123]
   part of: L-isoleucine catabolic process [GO_REF:0000123]

11. alcohol dehydrogenase (NAD+) activity, enabled by ADH3 [GO_REF:0000123]
   2-methylbutanal + NADH(2-) => NAD(1-) + 2-methylbutan-1-ol [GO_REF:0000123]
   occurs in: cytosol [GO_REF:0000123]
   part of: L-isoleucine catabolic process [GO_REF:0000123]

12. alcohol dehydrogenase (NAD+) activity, enabled by ADH2 [GO_REF:0000123]
   2-methylbutanal + NADH(2-) => NAD(1-) + 2-methylbutan-1-ol [GO_REF:0000123]
   occurs in: cytosol [GO_REF:0000123]
   part of: L-isoleucine catabolic process [GO_REF:0000123]

13. alcohol dehydrogenase (NAD+) activity, enabled by ADH1 [GO_REF:0000123]
   2-methylbutanal + NADH(2-) => 2-methylbutan-1-ol + NAD(1-) [GO_REF:0000123]
   occurs in: cytosol [GO_REF:0000123]
   part of: L-isoleucine catabolic process [GO_REF:0000123]

Gene products: ADH1, ADH2, ADH3, ADH4, ADH5, ARO10, BAT1, BAT2, PDC1, PDC5, PDC6, SFA1, THI3

Model: isoleucine degradation